Relations of Homo sapiens IDUA in Recon X, through Pathway Commons
Pathway Commons derived these pairs by rule from the database's reactions. Any PMIDs belong to those reactions, and may not test the pair.

IDUA catalyses a step that follows the step catalysed by NAGLU [PMID 1783617, 1946389, 2470345, 8776591, 8993162].
IDUA catalyses a step that precedes the step catalysed by SLC17A5 [PMID 1946389, 2470345, 2768261, 9852127, 10581036].
IDUA controls production of aldehydo-L-iduronate [PMID 1946389, 2470345, 8213840, 10466419].